Reaction: diphosphate + alcaligin + H(+) + AMP = pre-alcaligin + ATP
Mass and charge balanced.

The same reaction in each source database:
- MetaCyc: pre-alcaligin + ATP => H+ + alcaligin + AMP + diphosphate
- ModelSEED: ATP + pre-alcaligin = PPi + AMP + 2 H+ + alcaligin

Names: RXN-11012.c

Source identifiers: MetaCyc RXN-11012, ModelSEED rxn21312
MetaNetX MNXR116649
